set1
Dictyostelium discoideum, iPTMnet

Note: the organism is that of the substrates

Substrates (methylation sites) (3):
- H3a (histone H3): K5 (UniProt); PMID 16469305
- H3b (histone H3): K5 (UniProt); PMID 16469305
- H3c (histone H3): K5 (UniProt); PMID 16469305
